Possible Mus musculus genes, matched automatically to the figure's text: Orai1, Cm, Cdk2

Caption: (A) The proposed concept on the role of SOCE–mediated Ca2+ signal in the regulation of G1/S cell cycle transition. The activation of SOCE controls the expression level of cyclin E and the interaction between cyclin E and phospho-CDK2 that regulate G1/S cell cycle transition. (B) Inhibition of SOCE activation results in the excursive expression of cyclin E that leads to cell autophagy and apoptosis. CM: calmodulin.
Paper: The STIM1-Orai1 pathway of store-operated Ca2+ entry controls the checkpoint in cell cycle G1/S transition. Yun-Wen Chen, et al. Sci Rep. 2016;6:22142. PMC4768259, F8
Pathway figure: The STIM1-Orai1 pathway of store-operated Ca2+ entry controls the checkpoint in cell cycle G1/S transition
